Category: growth factor
Organism: Homo sapiens
Source: ICELLNET, functional category of intercellular communication
Parent category: receptor

Members (44):
1. DCC, EGFR, EPHA1, EPHA2, EPHA3, EPHA4, EPHA5, EPHA7, EPHA8, EPHB1, EPHB2, EPHB3, EPHB4, EPHB6, ERBB2, ERBB3, ERBB4, FGFR1, FGFR2, FGFR3, FGFR4, FGFRL1, FLT1, FLT4, GFRA1, GFRA2, GFRA3, GFRA4, IGDCC3, IGDCC4, IGF1R, IGF2R, INSR, ISLR2, KDR, MET, MST1R, NEO1, NRP1, NRP2, PLXNB2, RET, TEK, TGFBR3